Cocaine
Saimiri, Comparative Toxicogenomics Database, MeSH D003042

Effects on cell and tissue processes:
- Cocaine results in increased regulation of blood pressure, in Cardiovascular System (PMID 2304922)
- Nimodipine inhibits the reaction [Cocaine results in increased regulation of blood pressure], in Cardiovascular System (PMID 2304922)
- Cocaine results in decreased regulation of heart rate, in Cardiovascular System (PMID 2304922)
